Regulon: HrcA regulon
Organism: Thermoanaerobacter tengcongensis MB4
Source: RegPrecise 3
Regulator type: Transcription factor
Size: 6 genes in 2 operons
Method: comparative genomics reconstruction; positions are relative to the first gene's start codon
Biological process: Heat shock response
Effector: Heat shock
Regulator family: HrcA
Regulator locus tag: TTE0953
Regulog: HrcA - Thermoanaerobacterales

Regulated operons:
- hrcA-grpE-dnaK-dnaJ. Site: TTAGCACTCAATGAGTGAGAGTGCTAA at -47 (score 7.5). Genes: hrcA (TTE0953): Heat shock response transcriptional regulator HrcA, HrcA family; grpE (TTE0954): Heat shock protein GrpE; dnaK (TTE0955): Chaperone protein DnaK; dnaJ (TTE0956): Chaperone protein DnaJ.
- groS-groL. Site: TTAGCACTCATAGAAGTTGAGTGCTAA at -54 (score 7.6). Genes: groS (TTE0579): Heat shock protein 60 family co-chaperone GroES; groL (TTE0580): Heat shock protein 60 family chaperone GroEL.
